One subsystem of Oliveira2022 - GSM Model of the Xylella fastidiosa’s_iMS508 (BioModels MODEL2205020002), a genome-scale metabolic model of Xylella fastidiosa: 1 reaction and 1 gene.

reaction | equation | compartment | EC | gene rule | PMID
ATP+Acetyl-CoA+HCO3-+H+=>ADP+Orthophosphate+Malonyl-CoA | ATP + HCO3- + H+ + Acetyl-CoA → ADP + Orthophosphate + Malonyl-CoA | cytoplasmic | 6.4.1.2 | B9J09_RS00210 | -

Subsystem: Aflatoxin biosynthesis